RHEA:72567: propanoate(out) + dehydroepiandrosterone 3-sulfate(in) = propanoate(in) + dehydroepiandrosterone 3-sulfate(out)

Left side:
- propanoate [propionate] (outside): CHEBI:17272; formula C3H5O2, charge -1; SMILES CCC(=O)[O-]
- dehydroepiandrosterone 3-sulfate [dehydroepiandrosterone sulfate(1−)] (inside): CHEBI:57905; formula C19H27O5S, charge -1; SMILES C[C@]12CC[C@H](OS(=O)(=O)[O-])CC1=CC[C@@H]1[C@@H]2CC[C@]2(C)C(=O)CC[C@@H]12
Right side:
- propanoate [propionate] (inside): CHEBI:17272; formula C3H5O2, charge -1; SMILES CCC(=O)[O-]
- dehydroepiandrosterone 3-sulfate [dehydroepiandrosterone sulfate(1−)] (outside): CHEBI:57905; formula C19H27O5S, charge -1; SMILES C[C@]12CC[C@H](OS(=O)(=O)[O-])CC1=CC[C@@H]1[C@@H]2CC[C@]2(C)C(=O)CC[C@@H]12
Reaction SMILES (left to right): CCC(=O)[O-].[H][C@@]12CC=C3C[C@@H](OS(=O)(=O)[O-])CC[C@]3(C)[C@@]1([H])CC[C@]1(C)C(=O)CC[C@@]21[H]>>CCC(=O)[O-].[H][C@@]12CC=C3C[C@@H](OS(=O)(=O)[O-])CC[C@]3(C)[C@@]1([H])CC[C@]1(C)C(=O)CC[C@@]21[H]
Status: approved, transport across a membrane, chemically balanced.

Enzymes curated in Swiss-Prot (2 proteins, 2 organisms):
- Bos taurus (Bovine): SLC22A9, Organic anion transporter 7 (Q2KIV1; by similarity)
- Homo sapiens (Human): SLC22A9, Organic anion transporter 7 (Q8IVM8; curator inference; PMID:17393504, PMID:28945155)

Literature: PMID:17393504
